# Efna2
Organism: Mus musculus
Protein name: Ephrin-A2

Ligands in cell-cell communication lists:
Epha7 (Ephrin type-A receptor 7): listed by Baccin 2020, ConnectomeDB2025, OmniPath ligrecextra; most lists have ligand and receptor the other way round; membrane ligand; curators' verdict: not expressed; PMID 22568954
Epha8 (Ephrin type-A receptor 8): listed by Baccin 2020, ConnectomeDB2025, OmniPath ligrecextra; most lists have ligand and receptor the other way round; membrane ligand; curators' verdict: not expressed; PMID 22568954
Epha2 (Ephrin type-A receptor 2): listed by Baccin 2020, ConnectomeDB2025; most lists have ligand and receptor the other way round; inferred from the human pair; membrane ligand; curators' verdict: correct; PMID 15777695, 22568954, 22660185
Epha3 (Ephrin type-A receptor 3): listed by Baccin 2020, ConnectomeDB2025; most lists have ligand and receptor the other way round; membrane ligand; curators' verdict: not expressed; PMID 10958785, 22568954
Epha4 (Ephrin type-A receptor 4): listed by Baccin 2020, ConnectomeDB2025; most lists have ligand and receptor the other way round; membrane ligand; curators' verdict: correct; PMID 22568954, 9330863
Epha5 (Ephrin type-A receptor 5): listed by Baccin 2020, ConnectomeDB2025; most lists have ligand and receptor the other way round; inferred from the human pair; membrane ligand; curators' verdict: correct; PMID 22568954, 9330863
Epha6 (Ephrin type-A receptor 6): listed by Baccin 2020, ConnectomeDB2025; most lists have ligand and receptor the other way round; membrane ligand; curators' verdict: not expressed; PMID 22568954
Epha1 (Ephrin type-A receptor 1): listed by ConnectomeDB2025; most lists have ligand and receptor the other way round; inferred from the human pair; PMID 22568954
Epha10 (Ephrin type-A receptor 10): listed by ConnectomeDB2025; inferred from the human pair; PMID 15777695
Ephb2 (Ephrin type-B receptor 2): listed by ConnectomeDB2025; PMID 22568954